Organism: Geobacter metallireducens (strain ATCC 53774 / DSM 7210 / GS-15)

Member: Acyl carrier protein, gene acpP (Gmet_1602), UniProt Q39V90
  Location: Cytoplasm
  Function: Carrier of the growing fatty acid chain in fatty acid biosynthesis.
  Evidence for the pathway: by sequence model

Pathway: fatty acid biosynthesis (lipid metabolism) in Geobacter metallireducens (strain ATCC 53774 / DSM 7210 / GS-15).
